# Ventricular Fibrillation, Paroxysmal Familial, 1
Organism: Homo sapiens
Source: DisGeNet, disease

Members (2):
- DPP6, SCN5A